Scheme of the l-arabinose fermentation pathway engineered in S
Codon-Optimized Bacterial Genes Improve l-Arabinose Fermentation in Recombinant Saccharomyces cerevisiae . Beate Wiedemann, et al. Appl Environ Microbiol. 2008 Apr;74(7):2043-2050. PMC2292587, F1

Scheme of the l-arabinose fermentation pathway engineered in S. cerevisiae. l-Arabinose is transported into the cell by the galactose permease Gal2 and subsequently converted into d-xylulose-5-P via three enzymatic steps. d-Xylulose-5-P is a common intermediate in the metabolic pathways of yeast. See the text for details. The figure is adapted from reference .
